Regulated operon: metK
Organism: Bacillus subtilis 168
Source: DBTBS 4.1

Genes
Genes Synonyms Direction Genome position Function COG ID
metK metE - 3127825..3129027 COG0192H

Operon evidence: Genome analysis
Reference: Lapidus A, et al. (1997), Genbank AF008220

Promoters

No Data

Terminator

Terminator sequence Absolute position Position from stop codon Free energy [kcal/mol] Downstream of
TTATAGCCGCTTACTGGTTAAGCGGCTTTCCCTTTTTTATC
     >>>>>>>>     <<<<<<<<
3127797..3127817
8..28
-14.3
metK
